Streptomycin
KEGG drug group DG00082

Class:
* Antibacterial
* DG01447  Aminoglycoside antibiotic
* DG01966  Antitubercular

Members:
* D08531  Streptomycin (INN)
* D01350  Streptomycin sulfate (JP19/USP)  <JP/US>

Comment:
* ATC code: A07AA04 J01GA01
